A logical model


Species
- Hh: levels 0-1; fixed
- Patched: symbol Ptc; levels 0-1. ﻿Hidalgo, A. and Ingham, P. (1990). Cell patterning in the Drosophila segment: spatial regulation of the segment polarity gene patched. Development 110, 291-301   In the embryo, the distribution of Hh is regulated by the receptor Patched (Ptc).  In the absence of Hh binding, Ptc suppresses the function of Smoothened (Smo) (Taipale et al., 2002).  ﻿Although Ptc represses gsb expression in row 4 cells, this regulatory interaction is absent in row 5 cells and both genes are expressed.  ﻿Although Ptc represses gsbexpression in row 4 cells, this regulatory interaction is absent in row 5 cells and b
- Smo: levels 0-1
- Pka: levels 0-1
- Ci: symbol Ci_act; levels 0-1. Cubitus interruptus (Ci) is the downstream transcription factor of Hh signalling (Hosono et al., 2003).  Ci exists in an activatory and an inhbitory forms.  Th node Ci here represents the activatory form. Hh signalling prmotes promotes the development of VM and FB via Ci (Azpiazu et al., 1996 ; Reichmann et al.,1998).
- Ci: symbol Ci_rep; levels 0-1. Cubitus interruptus (Ci) is the downstream transcription factor of Hh signalling (Hosono et al., 2003).  Ci exists in an activatory and an inhbitory forms.  Th node Ci here represents the activatory form. Hh signalling prmotes promotes the development of VM and FB via Ci (Azpiazu et al., 1996 ; Reichmann et al.,1998).
- Wg: levels 0-1; fixed
- Fz: levels 0-1
- Arm: levels 0-1
- Pan: levels 0-1
- Epidermal growth factor receptor: symbol Egfr; levels 0-1; fixed. DER (Drosophila Epidermal growth factor Receptor homolog), has been shown to fulfill multiple roles during  development. In the embryo, it plays a role in the establishment of ventral ectodermal fates and differentiation of the midline glial cells (Raz and Shilo, 1991, 1992), Malpighian tubule development (Baumann and Skaer, 1993), germ-band retraction, and head development (Schejter and Shilo, 1989; Clifford and Schiipbach 1990).  During imaginal disc development, DER was shown to be essential for the proliferation of disc cells (Clifford and  Schfpbach, 1990), vein and bristle formation in t
- Rolled or MAPK, dpERK: symbol Rl; levels 0-1. Rolled (RL) is essential to the proper functioning of the RAS signalling pathway. After phosphorylation by  DSOR1 and translocation in the nucleus, RL phosphorylates PNT, enabling it to activate pathway target genes.   Cells with a loss of function in rolled, as expected, produce the same cell-death phenotype as seen in an EGF loss of function [43]
- Pointed: symbol Pnt; levels 0-1
- pGro: levels 0-1
- Gro: levels 0-1
- wg: levels 0-1. ﻿Li, X,, and Nol], M. (2993). Role of the goosebezry gene in Drosw~hila ernbryos: Maintenance of wiug/es's expression by a wingles.~-gooseb¢r±y autoregulatory loop. EMBO [ 12, 4499-- 4509.
- en: levels 0-1
- hh: levels 0-1. Hh plays role in delimination of row 6 NBs.()
- gsb: levels 0-1. ﻿Although Ptc represses gsbexpression in row 4 cells, this regulatory interaction is absent in row 5 cells and both genes are expressed (Bhat,1999)  ﻿hat NB 7-3 formation, as opposed to formation of NB 6-4, requires the absence of Gsb, which is inhibited by Nkd function.  ﻿Embryos lacking gooseberry func- tion have a transformation of row 5 into row 3 neuroec- toderm and neuroblast identity, whereas misexpression of gooseberry results in the converse row 3 to row 5 transformation (Zhang et al. 1994; Skeath et al. 1995).  ﻿wg is known to depend on prd in the odd-numhered stripes, whereas it dep
- vnd: levels 0-1. ﻿﻿vnd begins to exert its influence on Nb specification as early as the proneural cluster ﻿stage as, in addition to activation of AS-C (Skeath et al. 1994), it also controls activation of two other genes, hkb and svp, in the proneural clusters. In   We find that in vnd embryos, intermediate column markers are ectopically expressed in the ventral column. Ind is detected in both ventral and intermediate column neuroectoderm (Fig. 3B; Table 1) and neuroblasts (Fig. 3E; Table 1), although because some ventral neuroblasts do not form in vnd embryos, the intermediate column neu- roblasts often shift
- ind: levels 0-1
- msh: levels 0-1. ﻿where the msh domain is patterned due to repression of dpp  Transient: The initial msh expression in the dorsal neuroectoderm was transient and largely disappeared by late stage 9  ﻿Strong repression of ind in dorsal neuro- ectodermal cells near the epidermal source of Dpp relieves Ind-dependent repression ofmsh in adorsal-most stripe ofneuroectodermal cells. Con- sistent with these genetic findings, biochemical studies have identified SEs mediating BMP re- pression in cis-regulatory modules (CRMs) of the msh versus ind genes. Mad/Med/Shn complexes bind with higher affinity to an SE site in t
- svp: levels 0-1. ﻿vnd controls activation of two other genes, hkb and svp, in the proneural clusters doi:10.1101/gad.12.22.3613Genes & Dev. 1998. 12: 3613-3624Cold Spring Harbor Laboratory Press ﻿normal svp expression is lack- ing in the mutant in the ventral proneural cluster c5-2 (A,B), also lacking is a svp- expressing Nb 5-2 (C,D); at stage 10, all the svp-expressing ventral Nbs 4-1, 5-2, and 7-1 are missing (E,F).
- ac: levels 0-1. ﻿﻿﻿Achaete (Ac) is repressed in the neurecto- derm and neuroblasts by Ind. We find that the ac protein is first expressed in a segmentally repeating pattern of clusters of 5-7 ectodermal cells arranged in columns along the ventral neuroectoderm. Even though 5-7 cells initially express ac protein only one, the NB, retains ac protein expression, while the other cells rapidly lose ac protein expression.    Genetic interaction and molecular experiments indicate that Dichaete and Ind phys- ically interact and bind to the ac enhancer to repress ac ex- pression in the intermediate column (Zhao and Sk
- hkb: levels 0-1. vnd controls activation of two other genes, hkb and svp, in the proneural clusters  ﻿The hkb gene is expressed in eight NBs from rows 1, 2, 4, 5, and 7, and earlier in the corresponding neuroectodermal cells (McDonald and Doe 1997); Hkb, a TF, is required for a variety ofdifferentiated neuronal properties, including axon guidance and neurotransmitter synthesis.   ﻿Both Wg and Hh activate hkb expression in the neuroectoderm and NBs, and multiple re- pressors act to restrict its expression. En is expressed in neuro- ectodermal rows 6/7 and partially represses hkb expression in those rows; Gsb is
- NB5_6: levels 0-1
- NB5_3: levels 0-1. ﻿Loss of ind function results in loss of intermediate-column neuroblasts and intermediate-column-derived neurons
- NB5_2: levels 0-1
- NB7_4: levels 0-1. Beginning at stage 10, msh expression was re-initiated in many dorsal S3-S5 NBs and their putative neuroectodermal proneural clusters
- NB7_1: levels 0-1. ﻿Targeted ectopic expression of Vnd promotes ventral-like fates in intermediate and dorsal Nbs and in their progeny
- odd: levels 0-1
- runt: levels 0-1
- eve: levels 0-1
- mirr: levels 0-1; fixed
- NB1_1: levels 0-1. ﻿Loss of ind function results in loss of intermediate-column neuroblasts and intermediate-column-derived neurons
- NB3_2: levels 0-1. ﻿Loss of ind function results in loss of intermediate-column neuroblasts and intermediate-column-derived neurons
- NB2_5: levels 0-1. ﻿Loss of ind function results in loss of intermediate-column neuroblasts and intermediate-column-derived neurons
- NB3_5: levels 0-1

Logical rules
- Patched: level 1 if not Hh; otherwise 0
   inputs: Hh (inhibits)
   PMID 12192414
- Smo: level 1 if not Ptc; otherwise 0
   inputs: Patched (inhibits)
- Pka: level 1 if not Smo; otherwise 0
   inputs: Smo (inhibits)
- Ci (Ci_act): level 1 if Smo and not en; otherwise 0
   inputs: Smo (activates), en (inhibits)
   PMID 8985186, PMID 9435291
- Ci (Ci_rep): level 1 if Pka and not en; otherwise 0
   inputs: Pka (activates), en (inhibits)
   PMID 8985186, PMID 9435291
- Fz: level 1 if Wg; otherwise 0
   inputs: Wg (activates)
- Arm: level 1 if Fz; otherwise 0
   inputs: Fz (activates)
- Pan: level 1 if Arm; otherwise 0
   inputs: Arm (activates)
- Rolled or MAPK, dpERK: level 1 if Egfr; otherwise 0
   inputs: Epidermal growth factor receptor (activates)
   PMID 16600911
- Pointed: level 1 if Rl; otherwise 0
   inputs: Rolled or MAPK, dpERK (activates)
- pGro: level 1 if Rl or pGro; otherwise 0
   inputs: Rolled or MAPK, dpERK (activates), pGro (activates)
- Gro: level 1 if not pGro; otherwise 0
   inputs: pGro (inhibits)
- wg: level 1 if (Ci_act and not Ci_rep) or (Ci_act and not Ci_rep and gsb); otherwise 0
   inputs: Ci (Ci_act) (activates), Ci (Ci_rep) (inhibits), gsb (activates)
- en: level 1 if Pan and not runt; otherwise 0
   inputs: runt (inhibits), Pan (activates)
- hh: level 1 if en and not Ci_rep; otherwise 0
   inputs: Ci (Ci_rep) (inhibits), en (activates)
- gsb: level 1 if wg or not Ptc; otherwise 0
   inputs: Patched (inhibits), wg (activates)
- vnd: level 1 if Pnt and not ind; otherwise 0
   inputs: ind (inhibits), Pointed (activates)
- ind: level 1 if not vnd and not Gro; otherwise 0
   inputs: vnd (inhibits), Gro (inhibits)
- msh: level 1 if not vnd and not ind; otherwise 0
   inputs: ind (inhibits), vnd (inhibits)
- svp: level 1 if vnd; otherwise 0
   inputs: vnd (activates)
- ac: level 1 if not ind and (vnd or Arm); otherwise 0
   inputs: ind (inhibits), vnd (activates), Arm (activates)
- hkb: level 1 if (wg or hh) and not en and vnd; otherwise 0
   inputs: hh (activates), vnd (activates), en (inhibits), wg (activates)
- NB5_6: level 1 if wg and gsb; otherwise 0
   inputs: gsb (activates), wg (activates)
- NB5_3: level 1 if wg and ind and gsb; otherwise 0
   inputs: ind (activates), gsb (activates), wg (activates)
- NB5_2: level 1 if wg and vnd and gsb and svp; otherwise 0
   inputs: gsb (activates), vnd (activates), svp (activates), wg (activates)
- NB7_4: level 1 if en and ac; otherwise 0
   inputs: ac (activates), en (activates)
- NB7_1: level 1 if en and vnd and gsb and ac; otherwise 0
   inputs: gsb (activates), vnd (activates), ac (activates), en (activates)
- odd: level 1 if not eve; otherwise 0
   inputs: eve (inhibits)
- runt: level 1 if not odd; otherwise 0
   inputs: odd (inhibits)
- eve: level 1 if not runt and hkb; otherwise 0
   inputs: runt (inhibits), hkb (activates)
- NB1_1: level 1 if odd and runt; otherwise 0
   inputs: runt (activates), odd (activates)
- NB3_2: level 1 if ind and mirr; otherwise 0
   inputs: ind (activates), mirr (activates)
- NB2_5: level 1 if odd and mirr; otherwise 0
   inputs: odd (activates), mirr (activates)
- NB3_5: level 1 if ac; otherwise 0
   inputs: ac (activates)

This is row1_S1 (GINsim logical model, repository ozlembahar/devo-logic).